XMP biosynthesis via de novo pathway in Rhizobium tropici

Class: Purine metabolism

Sub-pathway: XMP from IMP
Step 1 of 1: Inosine-5'-monophosphate dehydrogenase, gene guaB, UniProt Q9KH33, EC 1.1.1.205
  IMP + NAD(+) + H2O = XMP + NADH + H(+) [RHEA:11708]
  Cofactors: K(+)
  Regulation: Mycophenolic acid (MPA) is a non-competitive inhibitor that prevents formation of the closed enzyme conformation by binding to the same site as the amobile flap. In contrast, mizoribine monophosphate (MZP) is a competitive inhibitor that induces the closed conformation. MPA is a potent inhibitor of mammalian IMPDHs but a poor inhibitor of the bacterial enzymes. MZP is a more potent inhibitor of bacterial IMPDH.
  Function: Catalyzes the conversion of inosine 5'-phosphate (IMP) to xanthosine 5'-phosphate (XMP), the first committed and rate-limiting step in the de novo synthesis of guanine nucleotides, and therefore plays an important role in the regulation of cell growth.
  Evidence for the pathway: by sequence model
